LEF/TCFs (Lymphoid enhancer factor/T cell factor proteins)
Signalling relations curated in SPIKE. Organism: Homo sapiens.
LEF/TCFs are sequence-specific DNAbinding transcription factors that function in the Wnt signaling pathway by recruiting beta-catenin to Wnt target genes.

- Family with members: LEF1, TCF7, TCF7L1, TCF7L2
- Member of: LEF/TCF-BETA CATENIN (complex)
- Upstream: CTNNB1 activates (+) LEF/TCFs by transcription regulation, acting on TCF7L2 [van der Vos 2008, PMID 18391971] [Arce 2006, PMID 17143293]
- Upstream: NLK inhibits (-) LEF/TCFs by phosphorylation, acting on TCF7L2 [Yasuda 2003, PMID 12901858]
- Downstream: LEF/TCFs activates (+) CCND1 by transcription regulation. Xenopus [Tanaka 2003, PMID 12951437]
- Downstream: LEF/TCFs activates (+) MMP7 by transcription regulation [Atcha 2007, PMID 17893322]
- Downstream: LEF/TCFs activates (+) CDX4 by transcription regulation [Savory 2011, PMID 20933081]
- Downstream: LEF/TCFs activates (+) CER1 by transcription regulation [Katoh 2006, PMID 16596263]
- Downstream: LEF/TCFs activates (+) PTK7 by transcription regulation [Katoh 2007, PMID 17671748]
- Downstream: LEF/TCFs activates (+) CTNNB1 by physical interaction [Behrens 1996, PMID 8757136] [van der Vos 2008, PMID 18391971]